ACTR2 (ARP2 actin-related protein 2 homolog (yeast))
Signalling relations curated in SPIKE. Organism: Homo sapiens.

Member of: ARP2/3 (complex)
Interacts with: EIF1B (Y2H) [PMID 17145710]; ACTR3B (Y2H) [PMID 17145710, 17353931]; TRAF6 (Y2H) [PMID 17145710]; GRB2 (Y2H) [PMID 17145710]; WASL [PMID 15834156]; ARPC1B (IP) [PMID 16189514]; ACTC1 (IP) [PMID 16189514]; BCAR3 (Y2H) [PMID 17145710]; TNIK (Y2H) [PMID 17145710]; WAS (Y2H) [PMID 17145710]; HCLS1 (IP) [PMID 16713569]; HLA-B (Y2H) [PMID 17145710]; BAK1 (Y2H) [PMID 17145710, 17353931]